Myelodysplastic syndrome
KEGG disease H01481
Category: Hematologic disease

Myelodysplastic syndrome (MDS) is a heterogeneous group of clonal hematologic stem cell disorders characterized by ineffective hematopoiesis resulting in low blood counts, and a risk of progression to acute myeloid leukemia. Currently, there are a few FDA-approved drugs for treatment of MDS none of which are curative. Allogeneic stem cell transplantation (ASCT) is the only curative therapy. But many MDS patients have been ineligible for transplants, since the median age at diagnosis for MDS is 75 years. Sequencing of MDS genomes has identified mutations in genes implicated in RNA splicing, DNA modification, chromatin regulation, and cell signaling.

## Genes
  TET2 (tet methylcytosine dioxygenase 2)
  ASXL1 (ASXL transcriptional regulator 1)
  GATA2 (GATA binding protein 2)
  SF3B1 (splicing factor 3b subunit 1)
  GNB1 (G protein subunit beta 1)

## Pathways
  Spliceosome (hsa03040)
  Signaling pathways regulating pluripotency of stem cells (hsa04550)

## Networks
  Epigenetic regulation by Polycomb complexes (nt06523)

## Drugs
  Treosulfan
  Azacitidine
  Decitabine
  Decitabine and cedazuridine
  Ivosidenib (susceptible IDH1 mutation)
  Imetelstat sodium

## Subgroups
  5q- syndrome

## Classification
  Human diseases in ICD-11 classification > 02 Neoplasms > Neoplasms of haematopoietic or lymphoid tissues > Myelodysplastic syndromes > 2A36  Myelodysplastic syndrome with isolated del(5q)
  Human diseases in ICD-11 classification > 02 Neoplasms > Neoplasms of haematopoietic or lymphoid tissues > Myelodysplastic syndromes > 2A37  Myelodysplastic syndrome, unclassifiable
  Human diseases in ICD-11 classification > 02 Neoplasms > Neoplasms of haematopoietic or lymphoid tissues > Myelodysplastic syndromes > 2A3Z  Myelodysplastic syndromes, unspecified
  Pathway-based classification of diseases > Cellular process > nt06523  Epigenetic regulation by Polycomb complexes

## Cross-references
  ICD-11: 2A36 2A37 2A3Z
  MeSH: D009190
  OMIM: 614286

## References
  Gangat N et al. Myelodysplastic syndromes: Contemporary review and how we treat. Am J Hematol 91:76-89 (2016) doi:10.1002/ajh.24253
  Jang JH et al. A randomized controlled trial comparing darbepoetin alfa doses in red blood cell transfusion-dependent patients with low- or intermediate-1 risk myelodysplastic syndromes. Int J Hematol 102:401-12 (2015) doi:10.1007/s12185-015-1862-5
  Thol F et al. Frequency and prognostic impact of mutations in SRSF2, U2AF1, and ZRSR2 in patients with myelodysplastic syndromes. Blood 119:3578-84 (2012) doi:10.1182/blood-2011-12-399337
  Cazzola M et al. The genetic basis of myelodysplasia and its clinical relevance. Blood 122:4021-34 (2013) doi:10.1182/blood-2013-09-381665
